EC 1.2.1.27: methylmalonate-semialdehyde dehydrogenase (CoA-acylating) (BRENDA) (part 2 of 2)

Molecular weight:
- 130000 Da (native molecular weight using gel filtration); Saccharolobus solfataricus [Esser 2013]
- 132000 Da (gel filtration); Pseudomonas aeruginosa [Bannerjee 1970]
- 250000 Da (gel filtration); Rattus norvegicus [Goodwin 1989]
- 50000 Da (SDS-PAGE); Saccharolobus solfataricus [Esser 2013]
- 53700 Da (x * 53700, 2D-PAGE); Oryza sativa [Oguchi 2004]
- 54600 Da (calculated from sequence); Saccharolobus solfataricus [Esser 2013]
- 55330 Da (4 * 55330, cDNA sequence); Rattus norvegicus [Kedishvili 2000]
- 57200 Da; Oryza sativa [Gao 2009]
- 58000 Da (2 * 58000, SDS-PAGE); Pseudomonas aeruginosa [Bannerjee 1970]
- 58000 Da (4 * 58000, SDS-PAGE); Rattus norvegicus [Goodwin 1989]
- 69000 Da (2 * 69000, gel filtration in presence of SDS); Pseudomonas aeruginosa [Bannerjee 1970]

pH optimum:
- 8 (2-methyl-3-oxopropanoate + CoA + NAD+); Rattus norvegicus [Goodwin 1989]
- 8.2; Bacillus subtilis [Stines-Chaumeil 2006]
- 8.5 (2-methyl-3-oxopropanoate + 2-mercaptoethanol + NAD+); Pseudomonas aeruginosa [Sokatch 1968]
- 8.5 (2-methyl-3-oxopropanoate + CoA + NAD+); Pseudomonas aeruginosa [Sokatch 1968]
- 8.5 (propanal + 2-mercaptoethanol + NAD+); Pseudomonas aeruginosa [Sokatch 1968]
- 9 (propanal + CoA + NAD+); Pseudomonas aeruginosa [Sokatch 1968]
- 9 (propanal + NAD+); Rattus norvegicus [Goodwin 1989]

pH range:
- 5-8.8; Bacillus subtilis [Talfournier 2011]
- 7-10 (methylmalonate semialdehyde oxidation, more than 90% of maximal activity); Pseudomonas aeruginosa [Sokatch 1968]
- 7-8.5 (methylmalonate semialdehyde oxidation, less than 90% of maximal activity above and below); Rattus norvegicus [Goodwin 1989]
- 8-10 (propanal oxidation, less than 50% of maximal activity below, less than 60% of maximal activity above); Pseudomonas aeruginosa [Sokatch 1968]
- 8-9.5 (propanal oxidation, less than 50% of maximal activity above and below); Rattus norvegicus [Goodwin 1989]

Temperature optimum:
- 30 °C; Bacillus subtilis [Stines-Chaumeil 2006]

pI:
- 6 (2D-PAGE); Oryza sativa [Oguchi 2004]

Storage:
- on ice, 1 mM NAD+, 20 h, 77% activity remains; Rattus norvegicus [Goodwin 1989]
- on ice, 10% glycerol, 20 h, 32% activity remains; Rattus norvegicus [Goodwin 1989]
- on ice, 20 h, 11% activity remains; Rattus norvegicus [Goodwin 1989]

Crystal structure:
- hanging-drop vapour diffusion, crystals diffract to 2.5 A resolution; Bacillus subtilis [Dubourg 2004]
- methylmalonate semialdehyde dehydrogenase in binary complex with NAD+, showing that the nicotinamide ring is well defined in the electron density due to direct and H2O-mediated hydrogen bonds with the carboxamide and that a conformational isomerization of the NMNH is possible in MSDH; Bacillus subtilis [Bchini 2012]
- purified recombinant His-tagged enzyme, microseeding, mixing of 150 nl of 5 mg/ml protein in 40 mM Tris Cl, 150 mM NaCl, 2 mM KCl, and TBS, pH 8, with 150 nl of reservoir solution containing 23.7% w/v PEG 3350, 0.208 M trisodium citrate, 0.1 M Bis-Tris propane, pH 7.55, and equilibration against 0.05 ml of reservoir solution, at 8°C, X-ray diffraction structure determination and analysis at 2.95 A resolution, molecular replacement and modeling using PDB entry 4zz7 as a template; Pseudomonas sp. [Wilding 2017]
- purified recombinant His6-tagged enzyme, mixing of 0.001 ml of protein solution containing 32.2 mg/ml protein in 20 mM Tris-HCl, pH 8.0, 150 mM NaCl, and 1 mM DTT, with 0.001 ml of reservoir solution consisting of 21% PEG 3350 and 0.2 M potassium sodium tartrate, pH 7.5, at 20°C, 2 days, X-ray diffraction sructure determination and analysis at 2.9 A resolution, Among the twelve molecules in the asymmetric unit, six subunits complexed with NAD+; Oceanimonas doudoroffii [Do 2016]

Cloning:
- expression in Escherichia coli; Bacillus subtilis, Saccharolobus solfataricus [Dubourg 2004, Stines-Chaumeil 2006, Esser 2013]
- gene dddC, sequence comparisons, recombinant expression of N-terminally His6-tagged enzyme in Escherichia coli strain BL21(DE3); Oceanimonas doudoroffii [Do 2016]
- gene FG99_15390, recombinant expression of the codon-optimized, His-tagged enzyme in Escherichia coli strain BL21(DE3); Pseudomonas sp. [Wilding 2017]
- gene MGG_01606, single copy gene, DNA and amino acid sequence determination and analysis, sequence comparisons, quantitative RT-PCR expression analysis; Pyricularia oryzae [Norvienyeku 2017]
- in Escherichia coli DH5[alpha] transformants containing the pSKmsdbsub plasmid; Bacillus subtilis [Bchini 2012]
- into the pGEM-T easy vector for sequencing; Oryza sativa [Gao 2009]
- SSO1218 expressed in Escherichia coli BL21 (DE3) RIL via isopropyl-b-D-thiogalactopyranoside induction; Saccharolobus solfataricus [Esser 2013]

Purification:
- MSDH purified by ammonium sulfate fractionation, 40-80%, and gel filtration on a ACA 34 resin; Bacillus subtilis [Talfournier 2011, Bchini 2012]
- partial; Pseudomonas aeruginosa [Sokatch 1968]
- recombinant His-tagged enzyme from Escherichia coli strain BL21(DE3) by nickel affinity chromatography, gel filtration, and ultrafiltration to over 95% purity; Pseudomonas sp. [Wilding 2017]
- recombinant MSDH; Bacillus subtilis [Dubourg 2004]
- recombinant N-terminally His6-tagged enzyme from Escherichia coli strain BL21(DE3). Among the twelve molecules in the asymmetric unit, six subunits complexed with NAD+; Oceanimonas doudoroffii [Do 2016]
- to apparent homogeneity using heat precipitation at 80°C for 20 min, ion exchange chromatography and gel filtration; Saccharolobus solfataricus [Esser 2013]

Names used:
- Aldh6a1; Homo sapiens [Sass 2012]
- dddC; Oceanimonas doudoroffii [Do 2016]
- FG99_15390; Pseudomonas sp. [Wilding 2017]
- KES23460; Pseudomonas sp. [Wilding 2017]
- malonate-semialdehyde dehydrogenase; Pseudomonas sp. [Wilding 2017]
- methylmalonate semialdehyde dehydrogenase; Bacillus subtilis, Oryza sativa, Saccharolobus solfataricus [Stines-Chaumeil 2006, Gao 2009, Esser 2013, Bchini 2012]
- methylmalonate semialdehyde dehydrogenase protein; Homo sapiens [Sass 2012]
- methylmalonate-semialdehyde dehydrogenase; Oryza sativa, Pseudomonas aeruginosa, Oceanimonas doudoroffii, Pyricularia oryzae [Tanaka 2005, Su 2010, Do 2016, Norvienyeku 2017]
- methylmalonate-semialdehyde dehydrogenase (UniProt); Pseudomonas sp. [Wilding 2017]
- methylmalonic acid semialdehyde dehydrogenase; Streptomyces virginiae [Li 2006]
- MGG_01606; Pyricularia oryzae [Norvienyeku 2017]
- MMSADH; Pseudomonas aeruginosa [Su 2010]
- MMSDH; Oryza sativa, Oceanimonas doudoroffii [Oguchi 2004, Tanaka 2005, Do 2016]
- MoMSDH; Pyricularia oryzae [Norvienyeku 2017]
- MSDH; Bacillus subtilis, Streptomyces virginiae, Saccharolobus solfataricus, Homo sapiens, Pyricularia oryzae [Dubourg 2004, Stines-Chaumeil 2006, Li 2006, Esser 2013, Talfournier 2011, Bchini 2012, Sass 2012, Norvienyeku 2017]
- NAD-dependent malonate-semialdehyde dehydrogenase; Pseudomonas sp. [Wilding 2017]
- OdoMMSDH; Oceanimonas doudoroffii [Do 2016]
- OsALDH6; Oryza sativa [Gao 2009]
- PA3570; Pseudomonas aeruginosa [Su 2010]
- SSO1218; Saccharolobus solfataricus [Esser 2013]

References:
[Goodwin 1989] Goodwin, G.W.; Rougraff, P.M.; Davis, E.J.; Harris, R.A. Purification and characterization of methylmalonate-semialdehyde dehydrogenase from rat liver. Identity to malonate-semialdehyde dehydrogenase (1989), J. Biol. Chem., 264, 14965-14971.
[Bannerjee 1970] Bannerjee, D.; Sanders, L.E.; Sokatch, J.R. Properties of purified methylmalonate semialdehyde dehydrogenase of Pseudomonas aeruginosa (1970), J. Biol. Chem., 245, 1828-1835.
[Sokatch 1968] Sokatch, J.R.; Sanders, L.E.; Marshall, V.P. Oxidation of methylmalonate semialdehyde to propionyl coenzyme A in Pseudomonas aeruginosa grown on valine (1968), J. Biol. Chem., 243, 2500-2506.
[Kedishvili 2000] Kedishvili, N.Y.; Goodwin, G.W.; Popov, K.M.; Harris, R.A. Mammalian methylmalonate-semialdehyde dehydrogenase (2000), Methods Enzymol., 324, 207-218.
[Dubourg 2004] Dubourg, H.; Stines-Chaumeil, C.; Didierjean, C.; Talfournier, F.; Rahuel-Clermont, S.; Branlant, G.; Aubry, A. Expression, purification, crystallization and preliminary X-ray diffraction data of methylmalonate-semialdehyde dehydrogenase from Bacillus subtilis (2004), Acta Crystallogr. Sect. D, 60, 1435-1437.
[Oguchi 2004] Oguchi, K.; Tanaka, N.; Komatsu, S.; Akao, S. Methylmalonate-semialdehyde dehydrogenase is induced in auxin-stimulated and zinc-stimulated root formation in rice (2004), Plant Cell Rep., 22, 848-858.
[Stines-Chaumeil 2006] Stines-Chaumeil, C.; Talfournier, F.; Branlant, G. Mechanistic characterization of the MSDH (methylmalonate semialdehyde dehydrogenase) from Bacillus subtilis (2006), Biochem. J., 395, 107-115.
[Li 2006] Li, C.; Akopiants, K.; Reynolds, K.A. Identification and disruptional analysis of the Streptomyces cinnamonensis msdA gene, encoding methylmalonic acid semialdehyde dehydrogenase (2006), J. Ind. Microbiol. Biotechnol., 33, 75-83.
[Tanaka 2005] Tanaka, N.; Takahashi, H.; Kitano, H.; Matsuoka, M.; Akao, S.; Uchimiya, H.; Komatsu, S. Proteome approach to characterize the methylmalonate-semialdehyde dehydrogenase that is regulated by gibberellin (2005), J. Proteome Res., 4, 1575-1582.
[Gao 2009] Gao, C.; Han, B. Evolutionary and expression study of the aldehyde dehydrogenase (ALDH) gene superfamily in rice (Oryza sativa) (2009), Gene, 431, 86-94.
[Su 2010] Su, H.C.; Ramkissoon, K.; Doolittle, J.; Clark, M.; Khatun, J.; Secrest, A.; Wolfgang, M.C.; Giddings, M.C. The development of ciprofloxacin resistance in Pseudomonas aeruginosa involves multiple response stages and multiple proteins (2010), Antimicrob. Agents Chemother., 54, 4626-4635.
[Esser 2013] Esser, D.; Kouril, T.; Talfournier, F.; Polkowska, J.; Schrader, T.; Bräsen, C.; Siebers, B. Unraveling the function of paralogs of the aldehyde dehydrogenase super family from Sulfolobus solfataricus (2013), Extremophiles, 17, 205-216.
[Talfournier 2011] Talfournier, F.; Stines-Chaumeil, C.; Branlant, G. Methylmalonate-semialdehyde dehydrogenase from Bacillus subtilis: substrate specificity and coenzyme A binding (2011), J. Biol. Chem., 286, 21971-21981.
[Bchini 2012] Bchini, R.; Dubourg-Gerecke, H.; Rahuel-Clermont, S.; Aubry, A.; Branlant, G.; Didierjean, C.; Talfournier, F. Adenine binding mode is a key factor in triggering the early release of NADH in coenzyme A-dependent methylmalonate semialdehyde dehydrogenase (2012), J. Biol. Chem., 287, 31095-31103.
[Sass 2012] Sass, J.O.; Walter, M.; Shield, J.P.; Atherton, A.M.; Garg, U.; Scott, D.; Woods, C.G.; Smith, L.D. 3-Hydroxyisobutyrate aciduria and mutations in the ALDH6A1 gene coding for methylmalonate semialdehyde dehydrogenase (2012), J. Inherit. Metab. Dis., 35, 437-442.
[Wilding 2017] Wilding, M.; Scott, C.; Peat, T.S.; Newman, J. X-ray crystal structure of a malonate-semialdehyde dehydrogenase from Pseudomonas sp. strain AAC (2017), Acta Crystallogr. Sect. F, 73, 24-28 .
[Do 2016] Do, H.; Lee, C.W.; Lee, S.G.; Kang, H.; Park, C.M.; Kim, H.J.; Park, H.; Park, H.; Lee, J.H. Crystal structure and modeling of the tetrahedral intermediate state of methylmalonate-semialdehyde dehydrogenase (MMSDH) from Oceanimonas doudoroffii (2016), J. Microbiol., 54, 114-121 .
[Norvienyeku 2017] Norvienyeku, J.; Zhong, Z.; Lin, L.; Dang, X.; Chen, M.; Lin, X.; Zhang, H.; Anjago, W.M.; Lin, L.; Abdul, W.; Wang, Z. Methylmalonate-semialdehyde dehydrogenase mediated metabolite homeostasis essentially regulate conidiation, polarized germination and pathogenesis in Magnaporthe oryzae (2017), Environ. Microbiol., 19, 4256-4277 .